Gbp10 (MGI:MGI:4359647)
GO-CAM causal activity model. Organism: Mus musculus.

Annotated activities:
- Gbp10 acts causally upstream of or within defense response to Gram-positive bacterium [PMID 21551061]
- Gbp10 acts causally upstream of or within defense response to protozoan [PMID 18025219]
- Gbp10 acts causally upstream of or within cellular response to type II interferon [PMID 18025219]
- Gbp10 acts causally upstream of or within cellular response to lipopolysaccharide [PMID 18025219]
Other statements:
- Gbp10 (located in cytoplasmic vesicle) [PMID 21551061]